ATG10 (SGD:S000003965)
GO-CAM causal activity model. Organism: Saccharomyces cerevisiae S288C.

Annotated activities:
- ATG10 has Atg12 transferase activity [mutant phenotype: PMID 10508157]
- ATG10 acts in cytoplasm to vacuole targeting by the Cvt pathway [mutant phenotype: PMID 10508157]
- ATG10 acts in nucleophagy [mutant phenotype: PMID 22768199]
- ATG10 acts in protein modification by small protein conjugation [physical interaction: PMID 10508157]
- ATG10 acts in macroautophagy [mutant phenotype: PMID 10508157]
- ATG10 acts in autophagy of mitochondrion [mutant phenotype: PMID 19793921]
- ATG10 acts in piecemeal microautophagy of the nucleus [mutant phenotype: PMID 18701704]
Other statements:
- ATG10 has no recorded location [no data found: GO_REF:0000015]